D-galactose 6-phosphate degradation in Streptococcus pneumoniae (strain Hungary19A-6)

Class: Carbohydrate metabolism

Sub-pathway: D-tagatose 6-phosphate from D-galactose 6-phosphate
Step 1 of 1: Galactose-6-phosphate isomerase subunit LacA, gene lacA (SPH_1311), UniProt B1IBZ7, EC 5.3.1.26
  aldehydo-D-galactose 6-phosphate = keto-D-tagatose 6-phosphate [RHEA:13033]
  Evidence for the pathway: by sequence model
Step 1 of 1: Galactose-6-phosphate isomerase subunit LacB, gene lacB (SPH_1310), UniProt B1IBZ6, EC 5.3.1.26
  aldehydo-D-galactose 6-phosphate = keto-D-tagatose 6-phosphate [RHEA:13033]
  Evidence for the pathway: by sequence model
